biotin biosynthesis II in Acinetobacter baylyi ADP1
Subsystem of OptFlux repository model iAbaylyiV4, a genome-scale metabolic model of Acinetobacter baylyi ADP1. It holds 2 reactions and 2 genes.
The model file names no subsystems; reactions are grouped by the subsystem or pathway that their identifiers have in BiGG, VMH, KEGG or MetaCyc, so a group may be only a fragment of its pathway.

reaction | equation | compartment | EC | gene rule | PMID
6-carboxyhexanoate--coa ligase | CoA + atp + pimelate <=> amp + pyrophosphate + 6-carboxyhexanoyl-coa | cytosol | - | ACIAD_RS08420 [ACIAD1826] | -
8-amino-7-oxononanoate synthase | l-alanine + 6-carboxyhexanoyl-coa => 8-amino-7-oxononanoate + co2 + CoA | cytosol | - | ACIAD_RS03955 [ACIAD0857] | -

Genes: ACIAD_RS08420, ACIAD_RS03955